Pathway figure: Targeting Thyroid Hormone/Thyroid Hormone Receptor Axis: An Attractive Therapy Strategy in Liver Diseases
Paper: Targeting Thyroid Hormone/Thyroid Hormone Receptor Axis: An Attractive Therapy Strategy in Liver Diseases. Qianyu Tang, et al. Front Pharmacol. 2022;13:871100. PMC9201453, F4
Candidate Homo sapiens genes, from OCR of the figure and alias matching: TRIP12, USP18, DIO2

Caption: TH/TR axis may be involved in hepatitis of hepatitis B virus and hepatitis C virus infection and accelerates alcoholic liver disease. USP18 regulates the signaling of antivirus by the thyroid hormone signaling pathway. TRUP gene and thyroid hormone receptor associated protein 150 alpha gene are associated to the integration of HBV DNA into the liver cell DNA, which are key regulators of cell proliferation and viability. TH has been proven to increase the level of Dio2, thereby elevating susceptibility to hepatic steatosis in a model of alcoholism. The mRNA level of TRIP12 is significantly different in alcohol liver disease.
